EC 1.5.1.3: dihydrofolate reductase (BRENDA) (part 27 of 34)
Reaction: 5,6,7,8-tetrahydrofolate + NADP+ = 7,8-dihydrofolate + NADPH + H+

Molecular weight (continued):
- 21500 Da (amino acid composition); Bos taurus [Peterson 1975]
- 21500 Da (sedimentation equilibrium ultracentrifugation); Rattus norvegicus [Johnson 1982]
- 21650 Da (amino acid sequence); Gallus gallus [Freisheim 1984, Kumar 1980]
- 22000 Da (SDS-PAGE); Glycine max, Homo sapiens, Escherichia coli [Ratnam 1987, Morandi 1981, Delcamp 1983, Sah 2018]
- 22000 Da (x * 22000, SDS-PAGE of native enzyme. x * 42000, SDS-PAGE of enzyme modified by small ubiquitin-like modifier 1); Homo sapiens [Anderson 2007]
- 22500 Da (B, SDS-PAGE); Escherichia coli [Erickson 1973]
- 22500 Da (Walker 256 carcinoma cells, meniscus depletion method); Rattus norvegicus [Johnson 1982]
- 22500 Da (equilibrium sedimentation); Bos taurus [Kaufman 1976]
- 22500 Da (gel filtration); Sus scrofa [Smith 1979b]
- 22500 Da (gel filtration, SDS-PAGE); Homo sapiens [Chazarra 2010]
- 23000 Da (SDS-PAGE in presence of 2-mercaptoethanol); Bos taurus [Baumann 1975]
- 23000 Da (recombinant enzyme from E. coli, SDS-PAGE and DNA-sequence determination); Cricetulus griseus [Fan 1997]
- 23000 Da (sedimentation equilibrium studies, sucrose density gradient experiments, aminopterin titration); Gallus gallus [Kaufman 1966]
- 23000-24000 Da (SDS-PAGE); Burkholderia cepacia [Burns 1989]
- 24000 Da (ovary cells, SDS-PAGE); Cricetulus griseus [Gupta 1977a]
- 24000 Da (recombinant enzyme, gel filtration); Pneumocystis carinii [Delves 1993]
- 25000 Da (SDS-PAGE and DNA-sequence determination); Pneumocystis carinii [Ma 2000]
- 25000 Da (recombinant from E. coli, gel filtration); Candida albicans [Baccanari 1989]
- 25000 Da (x * 25000, SDS-PAGE); Bombyx mori [Wang 2012]
- 26000 Da (sucrose density gradient centrifugation); Cricetulus sp. [Nakamura 1972]
- 28000 Da (wild type, gel filtration and velocity sedimentation); Enterococcus faecium [Nixon 1968]
- 29000 Da (SDS-PAGE); Tequatrovirus T4 [Erickson 1973]
- 35000 Da (bacterial isozyme type II, R factor encoded); Bacteria [Kraut 1987]
- 36000 Da (R-plasmid encoded isozyme type II, gel filtration); Escherichia coli [Smith 1979a]
- 36000 Da (about, recombinant enzyme, gel filtration); Thermotoga maritima [Wilquet 1998]
- 39000 Da (gel filtration); Saccharomyces cerevisiae [Nagelschmidt 1972]
- 42000 Da (x * 22000, SDS-PAGE of native enzyme. x * 42000, SDS-PAGE of enzyme modified by small ubiquitin-like modifier 1); Homo sapiens [Anderson 2007]
- 45000 Da (enzyme complex with dihydrofolate reductase activity, thymidylate synthase activity and three other polypeptides of unknown function, dihydrofolate reductase subunit, SDS-PAGE); Daucus carota [Toth 1987]
- 50000 Da (2 * 50000, thymidylate synthase and dihydrofolate reductase cannot be dissociated from each other, SDS-PAGE); Tetradesmus obliquus [Bachmann 1987]
- 56400 Da (2 * 56400, methotrexate-resistant, each subunit is a bifunctional thymidylate synthase-dihydrofolate reductase, SDS-PAGE); Leishmania tropica [Meek 1985]
- 56700 Da (2 * 56700, bifunctional enzyme: thymidylate synthase-dihydrofolate reductase, SDS-PAGE); Crithidia fasciculata [Freisheim 1984, Ferone 1980]
- 57000 Da (x * 57000, recombinant detagged enzyme, SDS-PAGE); Babesia gibsoni [Aboge 2008]
- 58000 Da (2 * 58000, isoform IIa, SDS-PAGE); Crithidia fasciculata [Iwai 1981]

pH optimum:
- enzyme-dihydrofolate complex is soluble at basic pH and precipitates reversibly at acidic pH; Thermotoga maritima [Wilquet 1998]
- overview; Gallus gallus, Mus musculus, Sus scrofa, Bos taurus, Cricetulus sp., Tetradesmus obliquus, Pisum sativum, Glycine max, Daucus carota, Oryza sativa [Huennekens 1976, Cella 1993]
- trimethoprim-resistant, form 2: no detectable pH-optimum, continuous increase of activity as pH decreases from pH 9.0 to pH 4.0; Escherichia coli [Baccanari 1977]
- 10.5 (assay at); Trypanosoma brucei brucei [Tassone 2021]
- 3.8 (folate + NADPH); Gallus gallus [Kaufman 1966]
- 4 (3 optima: pH 4.0, pH 7.3-7.5 and pH 8.3-8.5); Homo sapiens [Delcamp 1983]
- 4 (7,8-dihydrofolate + NADPH, 2 optima: pH 4 and pH 7.4); Gallus gallus [Freisheim 1984, Kaufman 1966]
- 4 (human WIL 2 cell line, 2 optima: pH 4 and pH 7.3-8.3); Homo sapiens [Freisheim 1984]
- 4 (isozyme hDHFR-1); Haloferax volcanii [Ortenberg 2000]
- 4 (methotrexate resistant cells L1210 (R), sarcoma 180 (AT/300), 2 optima: pH 4 and pH 7.5); Mus musculus, Mammalia [Freisheim 1984]
- 4.2; Salmonella enterica subsp. enterica serovar Typhimurium [Joyner 1984]
- 4.2 (2 optima: pH 4.2 and pH 7.5); Homo sapiens [Jarabak 1971]
- 4.2 (R-plasmid encoded enzyme, 2 optima, pH 4.2 and pH 7.8, in absence of KCl); Cricetulus sp. [Haenggi 1974]
- 4.5 (folic acid reduction); Bacteria, Escherichia coli [Kraut 1987, Baccanari 1975]
- 4.5 (trimethoprim resistant, 2 optima: pH 4.5 and pH 7.0); Escherichia coli [Baccanari 1975]
- 4.5 (trimethoprim-resistant, 7,8-dihydrofolate, form I); Escherichia coli [Baccanari 1977]
- 4.5-5; Cricetulus griseus [Gupta 1977a]
- 4.5-5.5 (2 optima: pH 4.5-5.5 and pH 7.6); Sus scrofa [Smith 1979b]
- 4.7; Escherichia coli [Giladi 2003]
- 4.7 (2 optima: pH 4.7 and pH 8.5); Drosophila melanogaster [Rancourt 1990]
- 4.7 (folate, mutant type enzyme); Enterococcus faecium [Nixon 1968]
- 4.8; Homo sapiens [Morandi 1981]
- 4.8 (in presence of KCl); Cricetulus sp. [Haenggi 1974]
- 4.8-5; Bos taurus [Freisheim 1984]
- 4.8-5 (buffers of low ionic strength); Bos taurus [Peterson 1975]
- 5; Cricetulus sp. [Nakamura 1972]
- 5 (2 optima: pH 5 and pH 7.6); Sus scrofa [Freisheim 1984]
- 5 (bifunctional enzyme DHFR-thymidylate synthase, substrate folate, sodium acetate buffer); Leishmania major [Nare 1997]
- 5-8 (broad maximum, recombinant bifunctional enzyme); Trypanosoma brucei [Gamarro 1995]
- 5.2-5.5 (7,8-dihydrofolate + NADH); Gallus gallus [Kaufman 1966]
- 5.2-8 (activity is almost constant); Haloarcula japonica [Miyashita 2017]
- 5.5 (DHFR activity); Trypanosoma brucei [Gibson 2016]
- 5.8 (7,8-dihydrofolate, isoenzyme II, methotrexate resistant cells); Enterococcus faecium [Freisheim 1984]
- 5.8 (wild type, mutant type); Enterococcus faecium [Nixon 1968]
- 5.8-6 (8-methylpterin + NADPH); Gallus gallus, Homo sapiens, Bos taurus [Thibault 1989]
- 6; Plasmodium knowlesi [Ittarat 2018]
- 6 (assay at); Trypanosoma cruzi, Leishmania braziliensis, Leishmania panamensis, Brugia malayi [Osorio 2013, Perez-Abraham 2016]
- 6 (isozyme hDHFR-2); Haloferax volcanii [Ortenberg 2000]
- 6-7; Crithidia fasciculata, Strigomonas oncopelti [Gutteridge 1969]
- 6.2 (presence of KCl); Bos taurus [Peterson 1975]
- 6.3; Candida albicans [Baccanari 1989]
- 6.3 (recombinant enzyme, 60°C); Thermotoga maritima [Wilquet 1998]
- 6.4 (below, strain 3747); Escherichia coli [Poe 1979]
- 6.5; Lacticaseibacillus casei, Escherichia coli, Enterococcus faecium [Freisheim 1984, D'Souza 1972]
- 6.5 (isoenzyme I, methotrexate resistant cells); Enterococcus faecium [Freisheim 1984]
- 6.5 (isozyme I); Lacticaseibacillus casei [Gundersen 1972]
- 6.5 (methotrexate-resistant cells, broad maximum); Escherichia coli [Poe 1972]
- 6.5 (optimal pH); Moritella japonica [Murakami 2010]
- 6.5 (recombinant enzyme, 37°C); Thermotoga maritima [Wilquet 1998]
- 6.7; Enterococcus faecalis [Blakley 1961]
- 6.75-7.5 (His-tagged enzyme); Halalkalibacterium halodurans [Redecke 2007]
- 6.75-7.75 (His-tagged recombinant enzyme); Halalkalibacterium halodurans [Redecke 2007]
- 6.8; Crithidia fasciculata, Enterococcus faecalis, Saccharomyces cerevisiae [Freisheim 1984, Oe 1983, Blakley 1961, Nagelschmidt 1972]
- 6.8 (MB 1328); Escherichia coli [Freisheim 1984]
- 7; Escherichia coli, Crithidia fasciculata, Mycolicibacterium phlei, Rattus norvegicus, Moritella profunda [Kraut 1987, Iwai 1981, Al-Rubeai 1986, Johnson 1982, Xu 2003]
- 7 (7,8-dihydrofolate reduction); Bacteria [Kraut 1987]
- 7 (assay at); Bacillus anthracis, Homo sapiens, Escherichia coli, Toxoplasma gondii, Staphylococcus aureus, Trypanosoma cruzi, Shewanella violacea, Photobacterium profundum, Moritella yayanosii, Moritella japonica, Klebsiella pneumoniae, Thermotoga maritima [Beierlein 2009, Banjanac 2009, Beierlein 2008, Gangjee 2009b, Frey 2009, Schormann 2010, Murakami 2010, Lamb 2014, Loveridge 2009]
- 7 (assay at, maximal kcat at pH 7.0 for both wild-type and mutant); Streptococcus pneumoniae [Lee 2010]
- 7 (bifunctional enzyme DHFR-thymidylate synthase, substrate 7,8-dihydrofolate, sodium phosphate buffer); Leishmania major [Nare 1997]
- 7 (optimal pH); Shewanella violacea, Photobacterium profundum [Murakami 2010]
- 7 (trimethoprim resistant, 2 optima: pH 4.5 and pH 7.0); Escherichia coli [Baccanari 1975]
- 7.1 (assay at); Bacillus anthracis [Bennett 2009]
- 7.2-8.2 (KB cells, 2 optima: below pH 5.0 and pH 7.2-8.2); Homo sapiens [Freisheim 1984]
- 7.25-8.25 (broad, wild-type); Halalkalibacterium halodurans [Redecke 2007]
- 7.25-8.75 (wild-type); Halalkalibacterium halodurans [Redecke 2007]
- 7.3; Lacticaseibacillus casei [Dann 1976]
- 7.3 (assay at); Homo sapiens, Escherichia coli [Schormann 2010, Srinivasan 2015a]
- 7.3-7.5 (3 optima: pH 4.0, pH 7.3-7.5 and pH 8.3-8.5); Homo sapiens [Delcamp 1983]
- 7.3-8.3 (WIL2 (M4) cells, 2 optima: pH 4 and pH 7.3-8.3); Homo sapiens [Freisheim 1984]
- 7.4; Glycine max, Lactobacillus leichmannii [Ratnam 1987, Rao 2000]
- 7.4 (7,8-dihydrofolate + NADPH, 2 optima: pH 4.0 and pH 7.4); Gallus gallus [Freisheim 1984, Kaufman 1966]
- 7.4 (assay at); Pneumocystis carinii, Pneumocystis jirovecii, Homo sapiens, Mus musculus [Cody 2009b, Gangjee 2009a, Sanchez-del-Campo 2009, Cody 2013]
- 7.5; Homo sapiens [Freisheim 1984]
- 7.5 (2 optima: pH 4.2 and pH 7.5); Homo sapiens [Jarabak 1971]
- 7.5 (assay at); Lacticaseibacillus casei, Homo sapiens, Mus musculus, Rattus norvegicus, Escherichia coli [Pastore 1974, Chazarra 2010, Hughes 2015, Sah 2018]
- 7.5 (methotrexate resistant cells, L1210(R), sarcoma 180 (AT/30000), 2 optima: pH 4.0 and pH 7.5); Mus musculus, Mammalia [Freisheim 1984]
- 7.5 (optimal pH); Moritella yayanosii [Murakami 2010]
- 7.5 (sharp optimum, recombinant enzyme); Pneumocystis carinii [Delves 1993]
- 7.5 (thymidylate synthase and dihydrofolate reductase cannot be dissociated from each other); Tetradesmus obliquus [Bachmann 1987]
- 7.5-8 (assay at); Mus musculus [Lim 2014]
- 7.6; Sus scrofa, Escherichia coli [Freisheim 1984]
- 7.6 (2 optima: pH 4.5-5.5 and pH 7.6); Sus scrofa [Smith 1979b]
- 7.6 (strain 1428); Escherichia coli [Poe 1979]
- 7.8 (R-plasmid encoded enzyme, 2 optima: pH 4.2 and pH 7.8); Salmonella enterica subsp. enterica serovar Typhimurium [Joyner 1984]
- 7.8 (assay at); Schistosoma mansoni, Toxoplasma gondii [Serrao 2017, Sharma 2013]
- 8 (optimal pH); Escherichia coli [Murakami 2010]
- 8 (strain 3746); Escherichia coli [Poe 1979]
- 8.3-8.5 (3 optima: pH 4.0, pH 7.3-7.5 and pH 8.3-8.5); Homo sapiens [Delcamp 1983]
- 8.5 (2 optima: pH 4.7 and pH 8.5); Drosophila melanogaster [Rancourt 1990]

pH range:
- analysis of the pH dependence of wild-type and mutant enzymes, overview. The differences between the temperature-independent deuteride transfer rate constant Dkhyd at pH 9.0 and temperature-dependent Dkhyd at pH 7.0 actually result from a pH-dependent commitment to catalysis on the khyd; Escherichia coli [Liu 2014]
- assay at pH 7.2, no activity at pH 5.9; Daucus carota [Toth 1987]
- overview; Mammalia [Huennekens 1976]
- pH-activity profile in absence and presence of KCl; Cricetulus sp. [Haenggi 1974]
- 3.2-8.2 (activity range); Escherichia coli [Liu 2014]
- 4-6.5 (mutant W48Y, more than 60% of maximum activity); Plasmodium falciparum [Kamchonwongpaisan 2007]
- 4-7.5 (wild-type, more than 60% of maximum activity); Plasmodium falciparum [Kamchonwongpaisan 2007]
- 4.2-5.6 (half-maximal activities at pH 4.2 and pH 5.6); Homo sapiens [Morandi 1981]
- 4.2-8.8 (half-maximal activities at pH 4.2 and pH 8.8, acetate buffer, Tris buffer); Escherichia coli [Poe 1972]
- 4.5-9; Drosophila melanogaster [Rancourt 1990]
- 5-9 (activity at pH 9 is 8% of the activity at pH 5); Homo sapiens, Mycobacterium tuberculosis [White 2004]
- 5.3-8 (half-maximal activities at pH 5.3 and pH 8.0); Enterococcus faecalis [Blakley 1961]
- 5.5-7.8 (half-maximal activities at pH 5.5 and pH 7.8); Strigomonas oncopelti [Gutteridge 1969]
- 5.5-8.8 (half-maximal activities at pH 5.5 and pH 8.8); Crithidia fasciculata [Gutteridge 1969]
- 5.9-8.5 (half-maximal activities at pH 5.9 and pH 8.5); Lacticaseibacillus casei [Dann 1976]
- 6-9 (activity negligible below and above); Tetradesmus obliquus [Bachmann 1987]
- 6-9 (recombinant, refolded enzyme); Pneumocystis carinii [Delves 1993]
- 9 (rapid decrease in activity above, wild-type); Halalkalibacterium halodurans [Redecke 2007]

References:
[Kraut 1987] Kraut, J.; Matthews, D.A. Dihydrofolate reductase (1987), Biol. Macromol. and Assem. (Junak, F. , McPherson, eds. ), 3, 1-71.
[Freisheim 1984] Freisheim, J.H.; Matthews, D.A. The comparative biochemistry of dihydrofolate reductase (1984), Folate Antagonists Ther. Agents (Sirotnak, F. M. , ed. ), 1, 69-131.
[Pastore 1974] Pastore, E.J.; Plante, L.T.; Kisliuk, R.L. Pteroyllysine-agarose in the purification of dihydrofolate reductase (1974), Methods Enzymol., 34, 281-288.
[Huennekens 1976] Huennekens, F.M.; Vitols, K.S.; Whiteley, J.M.; Neef, V.G. Dihydrofolate reductase (1976), Methods Cancer Res., 13, 199-225.
[Thibault 1989] Thibault, V.; Koen, M.J.; Gready, J.E. Enzymic properties of a new mechanism-based substrate for dihydrofolate reductase (1989), Biochemistry, 28, 6042-6049.
[Gundersen 1972] Gundersen, L.E.; Dunlap, R.B.; Harding, N.G.L.; Freisheim, J.H.; Otting, F.; Huennekens, F.M. Dihydrofolate reductase from amethopterin-resistant Lactobacillus casei (1972), Biochemistry, 11, 1018-1023.
[Poe 1972] Poe, M.; Greenfield, N.J.; Hirshfield, J.M.; Williams, M.N.; Hoogsteen, K. Dihydrofolate reductase. Purification and characterization of the enzyme from an amethopterin-resistant mutant of Escherichia coli (1972), Biochemistry, 11, 1023-1030.
[Gutteridge 1969] Gutteridge, W.E.; McCormack, J.J.; Jaffee, J.J. Presence and properties of dihydrofolate reductases within the genus Crithidia (1969), Biochim. Biophys. Acta, 178, 453-458.
[Oe 1983] Oe, H.; Kohashi, M.; Iwai, K. The occurence and properties of pteridine reductase: dihydrofolate reductase in Crithidia fasciculata (1983), Agric. Biol. Chem., 47, 251-258.
[Ferone 1980] Ferone, R.; Roland, S. Dihydrofolate reductase: thymidylate synthase, a bifunctional polypeptide from Crithidia fasciculata (1980), Proc. Natl. Acad. Sci. USA, 77, 5802-5806.
[Iwai 1981] Iwai, K.; Kohashi, M.; Oe, H. Purification and properties of dihydrofolate reductase from Crithidia fasciculata (1981), Agric. Biol. Chem., 45, 113-120.
[Nixon 1968] Nixon, P.F.; Blakley, R.J. Dihydrofolate reductase of Streptococcus faecium. II. Purification and some properties of two dihydrofolate reductases from the amethopterin-resistant mutant Streptococcus faecium var. durans strain A (1968), J. Biol. Chem., 243, 4722-4731.
[D'Souza 1972] D'Souza, L.; Warwick, P.E.; Freisheim, J.H. Purification and properties of dihydrofolate reductase from an amethopterin-resistant strain of Streptococcus faecium (1972), Biochemistry, 11, 1528-1534.
[Blakley 1961] Blakley, R.L.; McDougall, B.M. Dihydrofolic reductase from Streptococcus faecalis R (1961), J. Biol. Chem., 236, 1163-1167.
[Baccanari 1975] Baccanari, D.; Phillips, A.; Smith, S.; Sinski, D.; Burchall, J. Purification and properties of Escherichia coli dihydrofolate reductase (1975), Biochemistry, 14, 5267-5273.
[Baccanari 1977] Baccanari, D.P.; Averett, D.; Briggs, C.; Burchall, J. Escherichia coli dihydrofolate reductase: isolation and characterization of two isozymes (1977), Biochemistry, 16, 3566-3572.
[Poe 1979] Poe, M.; Breeze, A.S.; Wu, J.K.; Short, C.R.; Hoogsteen, K. Dihydrofolate reductase from trimethoprim-resistant Escherichia coli MB 3746 and MB 3747. Purification, amino acid composition, and some kinetic properties (1979), J. Biol. Chem., 254, 1799-1805.
[Erickson 1973] Erickson, J.S.; Mathews, C.K. Dihydrofolate reductases of Escherichia coli and bacteriophage Tr. A spectrofluorometric study (1973), Biochemistry, 12, 372-380.
[Dann 1976] Dann, J.G.; Ostler, G.; Bjur, R.A.; King, R.W.; Scudder, P.; Turner, P.C.; Roberts, G.C.K.; Burgen, A.S.V.; Harding, N.G.L. Large-scale purification and characterization of dihydrofolate reductase from a methotrexate-resistant strain of Lactobacillus casei (1976), Biochem. J., 157, 559-571.
[Joyner 1984] Joyner, S.S.; Fling, M.E.; Stone, D.; Baccanari, D.P. Characterization of an R-plasmid dihydrofolate reductase with a monomeric structure (1984), J. Biol. Chem., 259, 5851-5856.
[Ratnam 1987] Ratnam, S.; Delcamp, T.J.; Hynes, J.B.; Freisheim, J.H. Purification and characterization of dihydrofolate reductase from soybean seedlings (1987), Arch. Biochem. Biophys., 255, 279-289.
[Smith 1979a] Smith, S.L.; Stone, D.; Novak, P.; Baccanari, D.P.; Burchall, J.J. R plasmid dihydrofolate reductase with subunit structure (1979), J. Biol. Chem., 254, 6222-6225.
[Nagelschmidt 1972] Nagelschmidt, M.; Jaenicke, L. Dihydrofolate reductase from bakers yeast. Purification and properties (1972), Hoppe-Seyler's Z. Physiol. Chem., 353, 773-781.
[Baccanari 1989] Baccanari, D.P.; Tansik, R.L.; Joyner, S.S.; Fling, M.E.; Smith, P.L. Characterization of Candida albicans dihydrofolate reductase (1989), J. Biol. Chem., 264, 1100-1107.
[Burns 1989] Burns, J.L.; Lien, D.M.; Hedin, L.A. Isolation and characterization of dihydrofolate reductase from trimethoprim-susceptible and trimethoprim-resistant Pseudomonas cepacia (1989), Antimicrob. Agents Chemother., 33, 1247-1251.
[Rancourt 1990] Rancourt, S.L.; Walker, V.K. The purification of dihydrofolate reductase from Drosophila melanogaster (1990), Biochim. Biophys. Acta, 1039, 261-268.
[Al-Rubeai 1986] Al-Rubeai, M.; Dale, J.W. Purification and characterization of dihydrofolate reductase from Mycobacterium phlei (1986), Biochem. J., 235, 301-303.
[Meek 1985] Meek, T.D.; Garvey, E.P.; Santi, D.V. Purification and characterization of the bifunctional thymidylate synthetase-dihydrofolate reductase from methotrexate-resistant Leishmania tropica (1985), Biochemistry, 24, 678-686.
[Bachmann 1987] Bachmann, B.; Follmann, H. Deoxyribonucleotide biosynthesis in green algae: characterization of thymidylate synthase-dihydrofolate reductase in Scenedesmus obliquus (1987), Arch. Biochem. Biophys., 256, 244-252.
[Toth 1987] Toth, I.; Lazar, G.; Goodman, H.M. Purification and immunochemical charaterization of a dihydrofolate reductase-thymidylate synthase enzyme complex from wild-carrot cells (1987), EMBO J., 6, 1853-1858.
[Gupta 1977a] Gupta, R.S.; Flintoff, W.F.; Siminovitch, L. Purification and properties of dihydrofolate reductase from methotrexate-sensitive and methotrexate-resistant Chinese hamster ovary cells (1977), Can. J. Biochem., 55, 445-452.
[Haenggi 1974] Haenggi, U.J.; Littlefield, J.W. Isolation and characterization of the multiple forms of dihydrofolate reductase from methotrexate-resistant hamster cells (1974), J. Biol. Chem., 249, 1390-1397.
[Jarabak 1971] Jarabak, J.; Bachur, N.R. A soluble dihydrofolate reductase from human placenta: purification and properties (1971), Arch. Biochem. Biophys., 142, 417-425.
[Kumar 1980] Kumar, A.A.; Blankenship, D.T.; Kaufman, B.T.; Freisheim, J.H. Primary structure of chicken liver dihydrofolate reductase (1980), Biochemistry, 19, 667-678.
[Nakamura 1972] Nakamura, H.; Littlefield, J.W. Purification, properties, and synthesis of dihydrofolate reductase from wild type and methotrexate-resistant hamster cells (1972), J. Biol. Chem., 247, 179-187.
[Peterson 1975] Peterson, D.L.; Gleisner, J.M.; Blakley, R.L. Bovine liver dihydrofolate reductase: purification and properties of the enzyme (1975), Biochemistry, 14, 5261-5267.
[Baumann 1975] Baumann, H.; Wilson, K.L. Dihydrofolate reductase from bovine liver. Enzymatic and structural properties (1975), Eur. J. Biochem., 60, 9-15.
[Smith 1979b] Smith, S.L.; Patrick, P.; Stone, D.; Phillips, A.W.; Burchall, J.J. Porcine liver dihydrofolate reductase. Purification, properties, and amino acid sequence (1979), J. Biol. Chem., 254, 11475-11484.
[Morandi 1981] Morandi, C.; Attardi, G. Isolation and characterization of dihydrofolic acid reductase from methotrexate-sensitive and -resistant human cell lines (1981), J. Biol. Chem., 256, 10169-10175.
[Johnson 1982] Johnson, S.J.; Gupta, S.V.; Stevenson, K.J.; Freisheim, J.H. Purification and characterization of dihydrofolate reductase from Walker 256 carcinosarcoma (1982), Can. J. Biochem., 60, 1132-1142.
[Delcamp 1983] Delcamp, T.J.; Susten, S.S.; Blankenship, D.T.; Freisheim, J.H. Purification and characterization of dihydrofolate reductase from methotrexate-resistant human lymphoblastoid cells (1983), Biochemistry, 22, 633-639.
[Kaufman 1966] Kaufman, B.T.; Gardiner, R.C. Studies on dihydrofolic reductase. I. Purification and properties of dihydrofolic reductase from chicken liver (1966), J. Biol. Chem., 241, 1319-1328.
[Kaufman 1976] Kaufman, B.T.; Kemerer, V.F. Purification and characterization of beef liver dihydrofolate reductase (1976), Arch. Biochem. Biophys., 172, 289-300.
[Ma 2000] Ma, L.; Kovacs, J.A. Expression and characterization of recombinant human-derived Pneumocystis carinii dihydrofolate reductase (2000), Antimicrob. Agents Chemother., 44, 3092-3096.
[Fan 1997] Fan, Y.X.; Wang, B.; Jing, G.Z. Soluble expression in Escherichia coli, one-step purification, and characterization of Chinese hamster dihydrofolate reductase (1997), Protein Expr. Purif., 9, 246-252.
[Delves 1993] Delves, C.J.; Ballantine, S.P.; Tansik, R.L.; Baccanari, D.P.; Stammers, D.K. Refolding of recombinant Pneumocystis carinii dihydrofolate reductase and characterization of the enzyme (1993), Protein Expr. Purif., 4, 16-23.
[Rao 2000] Rao, K.N. Purification and characterization of dihydrofolate reductase from Lactobacillus leichmannii (2000), Indian J. Biochem. Biophys., 37, 121-129.
[Ortenberg 2000] Ortenberg, R.; Rozenblatt-Rosen, O.; Mevarech, M. The extremely halophilic archaeon Haloferax volcanii has two very different dihydrofolate reductases (2000), Mol. Microbiol., 35, 1493-1505.
[Gamarro 1995] Gamarro, F.; Yu, P.L.; Zhao, J.; Edman, U.; Greene, P.J.; Santi, D. Trypanosoma brucei dihydrofolate reductase-thymidylate synthase: gene isolation and expression and characterization of the enzyme (1995), Mol. Biochem. Parasitol., 72, 11-22.
[Cella 1993] Cella, R.; Parisi, B. Dihydrofolate reductase and thymidylate synthase in plants: An open problem (1993), Physiol. Plant., 88, 509-521.
[Nare 1997] Nare, B.; Hardy, L.W.; Beverley, S.M. The roles of pteridine reductase 1 and dihydrofolate reductase-thymidylate synthase in pteridine metabolism in the protozoan parasite Leishmania major (1997), J. Biol. Chem., 272, 13883-13891.
[Wilquet 1998] Wilquet, V.; Gaspar, J.A.; van de Lande, M.; van de Casteele, M.; Legrain, C.; Meiering, E.M.; Glansdorff, N. Purification and characterization of recombinant Thermotoga maritima dihydrofolate reductase (1998), Eur. J. Biochem., 255, 628-637.
[White 2004] White, E.L.; Ross, L.J.; Cunningham, A.; Escuyer, V. Cloning, expression, and characterization of Mycobacterium tuberculosis dihydrofolate reductase (2004), FEMS Microbiol. Lett., 232, 101-105.
[Xu 2003] Xu, Y.; Feller, G.; Gerday, C.; Glansdorff, N. Moritella cold-active dihydrofolate reductase: are there natural limits to optimization of catalytic efficiency at low temperature? (2003), J. Bacteriol., 185, 5519-5526.
[Giladi 2003] Giladi, M.; Altman-Price, N.; Levin, I.; Levy, L.; Mevarech, M. FolM, a new chromosomally encoded dihydrofolate reductase in Escherichia coli (2003), J. Bacteriol., 185, 7015-7018.
[Redecke 2007] Redecke, L.; Brehm, M.A.; Bredehorst, R. Cloning and characterization of dihydrofolate reductase from a facultative alkaliphilic and halotolerant bacillus strain (2007), Extremophiles, 11, 75-83.
[Anderson 2007] Anderson, D.D.; Woeller, C.F.; Stover, P.J. Small ubiquitin-like modifier-1 (SUMO-1) modification of thymidylate synthase and dihydrofolate reductase (2007), Clin. Chem. Lab. Med., 45, 1760-1763.
[Kamchonwongpaisan 2007] Kamchonwongpaisan, S.; Vanichtanankul, J.; Taweechai, S.; Chitnumsub, P.; Yuthavong, Y. The role of tryptophan-48 in catalysis and binding of inhibitors of Plasmodium falciparum dihydrofolate reductase (2007), Int. J. Parasitol., 37, 787-793.
[Aboge 2008] Aboge, G.O.; Jia, H.; Terkawi, M.A.; Goo, Y.K.; Nishikawa, Y.; Sunaga, F.; Namikawa, K.; Tsuji, N.; Igarashi, I.; Suzuki, H.; Fujisaki, K.; Xuan, X. Cloning, expression and characterization of Babesia gibsoni dihydrofolate reductase-thymidylate synthase: inhibitory effect of antifolates on its catalytic activity and the parasite proliferation (2008), Antimicrob. Agents Chemother., 52, 4072-4080.
[Cody 2009b] Cody, V.; Pace, J.; Makin, J.; Piraino, J.; Queener, S.F.; Rosowsky, A. Correlations of inhibitor kinetics for Pneumocystis jirovecii and human dihydrofolate reductase with structural data for human active site mutant enzyme complexes (dagger) (double dagger) (2009), Biochemistry, 48, 1702-1711.
[Beierlein 2009] Beierlein, J.M.; Deshmukh, L.; Frey, K.M.; Vinogradova, O.; Anderson, A.C. The solution structure of Bacillus anthracis dihydrofolate reductase yields insight into the analysis of structure-activity relationships for novel inhibitors (2009), Biochemistry, 48, 4100-4108.
[Gangjee 2009a] Gangjee, A.; Li, W.; Lin, L.; Zeng, Y.; Ihnat, M.; Warnke, L.A.; Green, D.W.; Cody, V.; Pace, J.; Queener, S.F. Design, synthesis, and X-ray crystal structures of 2,4-diaminofuro[2,3-d]pyrimidines as multireceptor tyrosine kinase and dihydrofolate reductase inhibitors (2009), Bioorg. Med. Chem., 17, 7324-7336.
[Banjanac 2009] Banjanac, M.; Tatic, I.; Ivezic, Z.; Tomic, S.; Dumic, J. Pyrimido-pyrimidines: A novel class of dihydrofolate reductase inhibitors (2009), Food Technol. Biotechnol., 47, 236-245.
[Beierlein 2008] Beierlein, J.M.; Frey, K.M.; Bolstad, D.B.; Pelphrey, P.M.; Joska, T.M.; Smith, A.E.; Priestley, N.D.; Wright, D.L.; Anderson, A.C. Synthetic and crystallographic studies of a new inhibitor series targeting Bacillus anthracis dihydrofolate reductase (2008), J. Med. Chem., 51, 7532-7540.
[Gangjee 2009b] Gangjee, A.; Li, W.; Kisliuk, R.L.; Cody, V.; Pace, J.; Piraino, J.; Makin, J. Design, synthesis, and X-ray crystal structure of classical and nonclassical 2-amino-4-oxo-5-substituted-6-ethylthieno[2,3-d]pyrimidines as dual thymidylate synthase and dihydrofolate reductase inhibitors and as potential antitumor agents (2009), J. Med. Chem., 52, 4892-4902.
[Frey 2009] Frey, K.M.; Liu, J.; Lombardo, M.N.; Bolstad, D.B.; Wright, D.L.; Anderson, A.C. Crystal structures of wild-type and mutant methicillin-resistant Staphylococcus aureus dihydrofolate reductase reveal an alternate conformation of NADPH that may be linked to trimethoprim resistance (2009), J. Mol. Biol., 387, 1298-1308.
[Bennett 2009] Bennett, B.C.; Wan, Q.; Ahmad, M.F.; Langan, P.; Dealwis, C.G. X-ray structure of the ternary MTX-NADPH complex of the anthrax dihydrofolate reductase: a pharmacophore for dual-site inhibitor design (2009), J. Struct. Biol., 166, 162-171.
[Sanchez-del-Campo 2009] Sanchez-del-Campo, L.; Tarraga, A.; Montenegro, M.F.; Cabezas-Herrera, J.; Rodriguez-Lopez, J.N. Melanoma activation of 3-o-(3,4,5-trimethoxybenzoyl)-(-)-epicatechin to a potent irreversible inhibitor of dihydrofolate reductase (2009), Mol. Pharm., 6, 883-894.
[Chazarra 2010] Chazarra, S.; Aznar-Cervantes, S.; Sanchez-del-Campo, L.; Cabezas-Herrera, J.; Xiaofeng, W.; Cenis, J.L.; Rodriguez-Lopez, J.N. Purification and kinetic properties of human recombinant dihydrofolate reductase produced in Bombyx mori chrysalides (2010), Appl. Biochem. Biotechnol., 162, 1834-1846.
[Lee 2010] Lee, J.; Yennawar, N.H.; Gam, J.; Benkovic, S.J. Kinetic and structural characterization of dihydrofolate reductase from Streptococcus pneumoniae (2010), Biochemistry, 49, 195-206.
[Schormann 2010] Schormann, N.; Velu, S.E.; Murugesan, S.; Senkovich, O.; Walker, K.; Chenna, B.C.; Shinkre, B.; Desai, A.; Chattopadhyay, D. Synthesis and characterization of potent inhibitors of Trypanosoma cruzi dihydrofolate reductase (2010), Bioorg. Med. Chem., 18, 4056-4066.
[Murakami 2010] Murakami, C.; Ohmae, E.; Tate, S.; Gekko, K.; Nakasone, K.; Kato, C. Cloning and characterization of dihydrofolate reductases from deep-sea bacteria (2010), J. Biochem., 147, 591-599.
[Wang 2012] Wang, W.; Gao, J.; Wang, J.; Liu, C.; Meng, Y. Cloning, expression and enzymatic properties analysis of dihydrofolate reductase gene from the silkworm, Bombyx mori (2012), Mol. Biol. Rep., 39, 10285-10291.
[Serrao 2017] Serrao, V.; Romanello, L.; Cassago, A.; de Souza, J.; Cheleski, J.; DeMarco, R.; Brandao-Neto, J.; Pereira, H. Structure and kinetics assays of recombinant Schistosoma mansoni dihydrofolate reductase (2017), Acta Trop., 170, 190-196 .
[Cody 2013] Cody, V.; Pace, J.; Queener, S.; Adair, O.; Gangjee, A. Kinetic and structural analysis for potent antifolate inhibition of Pneumocystis jirovecii, Pneumocystis carinii, and human dihydrofolate reductases and their active-site variants (2013), Antimicrob. Agents Chemother., 57, 2669-2677 .
[Lamb 2014] Lamb, K.M.; Lombardo, M.N.; Alverson, J.; Priestley, N.D.; Wright, D.L.; Anderson, A.C. Crystal structures of Klebsiella pneumoniae dihydrofolate reductase bound to propargyl-linked antifolates reveal features for potency and selectivity (2014), Antimicrob. Agents Chemother., 58, 7484-7491 .
[Sharma 2013] Sharma, H.; Landau, M.; Vargo, M.; Spasov, K.; Anderson, K. First three-dimensional structure of Toxoplasma gondii thymidylate synthase-dihydrofolate reductase Insights for catalysis, interdomain interactions, and substrate channeling (2013), Biochemistry, 52, 7305-7317 .
[Osorio 2013] Osorio, E.; Aguilera, C.; Naranjo, N.; Mari­n, M.; Muskus, C. Biochemical characterization of the bifunctional enzyme dihydrofolate reductase-thymidylate synthase from Leishmania (Viannia) and its evaluation as a drug target (2013), Biomedica, 33, 393-401 .
[Srinivasan 2015a] Srinivasan, B.; Tonddast-Navaei, S.; Skolnick, J. Ligand binding studies, preliminary structure-activity relationship and detailed mechanistic characterization of 1-phenyl-6,6-dimethyl-1,3,5-triazine-2,4-diamine derivatives as inhibitors of Escherichia coli dihydrofolate reductase (2015), Eur. J. Med. Chem., 103, 600-614 .
[Hughes 2015] Hughes, L.; Carton, R.; Minguzzi, S.; McEntee, G.; Deinum, E.E.; OConnell, M.J.; Parle-McDermott, A. An active second dihydrofolate reductase enzyme is not a feature of rat and mouse, but they do have activity in their mitochondria (2015), FEBS Lett., 589, 1855-1862 .
[Gibson 2016] Gibson, M.W.; Dewar, S.; Ong, H.B.; Sienkiewicz, N.; Fairlamb, A.H. Trypanosoma brucei DHFR-TS revisited characterisation of a bifunctional and highly unstable recombinant dihydrofolate reductase-thymidylate synthase (2016), PLoS Negl. Trop. Dis., 10, e0004714 .
[Lim 2014] Lim, S.I.; Mizuta, Y.; Takasu, A.; Kim, Y.H.; Kwon, I. Site-specific bioconjugation of a murine dihydrofolate reductase enzyme by copper(I)-catalyzed azide-alkyne cycloaddition with retained activity (2014), PLoS ONE, 9, e98403 .
[Liu 2014] Liu, C.T.; Francis, K.; Layfield, J.P.; Huang, X.; Hammes-Schiffer, S.; Kohen, A.; Benkovic, S.J. Escherichia coli dihydrofolate reductase catalyzed proton and hydride transfers temporal order and the roles of Asp27 and Tyr100 (2014), Proc. Natl. Acad. Sci. USA, 111, 18231-18236 .
[Perez-Abraham 2016] Perez-Abraham, R.; Sanchez, K.; Alfonso, M.; Gubler, U.; Siekierka, J.; Goodey, N. Expression, purification and enzymatic characterization of Brugia malayi dihydrofolate reductase (2016), Protein Expr. Purif., 128, 81-85 .
[Loveridge 2009] Loveridge, E.; Rodriguez, R.; Swanwick, R.; Allemann, R. Effect of dimerization on the stability and catalytic activity of dihydrofolate reductase from the hyperthermophile Thermotoga maritima (2009), Biochemistry, 48, 5922-5933 .
[Sah 2018] Sah, S.; Shah, R.; Govindan, A.; Varada, R.; Rex, K.; Varshney, U. Utilisation of 10-formyldihydrofolate as substrate by dihydrofolate reductase (DHFR) and 5-aminoimidazole-4-carboxamide ribonucleotide (AICAR) tranformylase/IMP cyclohydrolase (PurH) in Escherichia coli (2018), Microbiology, 164, 982-991 .
[Miyashita 2017] Miyashita, Y.; Ohmae, E.; Ikura, T.; Nakasone, K.; Katayanagi, K. Halophilic mechanism of the enzymatic function of a moderately halophilic dihydrofolate reductase from Haloarcula japonica strain TR-1 (2017), Extremophiles, 21, 591-602 .
[Ittarat 2018] Ittarat, W.; Pornthanakasem, W.; Mungthin, M.; Suwandittakul, N.; Leelayoova, S.; Tarnchompoo, B.; Yuthavong, Y.; Kongkasuriyachai, D.; Leartsakulpanich, U. Characterization of Plasmodium knowlesi dihydrofolate reductase-thymidylate synthase and sensitivity to antifolates (2018), Parasitol. Int., 67, 787-792 .
[Tassone 2021] Tassone, G.; Landi, G.; Linciano, P.; Francesconi, V.; Tonelli, M.; Tagliazucchi, L.; Costi, M.P.; Mangani, S.; Pozzi, C. Evidence of pyrimethamine and cycloguanil analogues as dual inhibitors of Trypanosoma brucei pteridine reductase and dihydrofolate reductase (2021), Pharmaceuticals, 14, 636 .